Data on one enzyme class from the literature (BRENDA)
Reaction: aclacinomycin A + O2 = aclacinomycin Y + H2O2
Natural substrates and products in Streptomyces galilaeus: aclacinomycin A + O2 -> aclacinomycin Y + H2O2 [Yoshimoto 1979]
Substrates and products in Streptomyces galilaeus: aclacinomycin A + O2 -> aclacinomycin Y + H2O2 (the enzyme catalyzes the oxidation of the terminal sugar, L-cinerulose, of the trisaccharide moiety of aclacinomycin A to L-aculose (2,3,6-trideoxyhex-2-enopyranos-4-ulose) with removal of two electrons. NAD+, NADP+, phenazine methosulfate and 2,6-dichlorophenolindophenol can not serve as electron acceptors) [Yoshimoto 1979]
Inhibitors (-) in Streptomyces galilaeus: ascorbic acid (5 mM, 44% inhibition) [Yoshimoto 1979]; Fe2+ (0.5 mM, 26% inhibition. 1 mM, 73% inhibition) [Yoshimoto 1979]; NaN3 (1 mM, 15% inhibition. 5 mM, 53% inhibition) [Yoshimoto 1979]
Specific activity in Streptomyces galilaeus: 952 µmol/min/mg (pH and temperature not specified in the publication) [Yoshimoto 1979]
Molecular weight in Streptomyces galilaeus: 72000 Da (gel filtration) [Yoshimoto 1979]
pH optimum in Streptomyces galilaeus: 5.5 [Yoshimoto 1979]
pH range in Streptomyces galilaeus: 3.8-7 (pH 3.8: about 40% of maximal activity, pH 7.0: about 65% of maximal activity) [Yoshimoto 1979]
pI in Streptomyces galilaeus: 5.9 (isoelectric focusing) [Yoshimoto 1979]
pH stability in Streptomyces galilaeus: 5-8 (37°C, 3 h, stable) [Yoshimoto 1979]
Thermal stability in Streptomyces galilaeus: 50 °C (pH 7, 30 min, stable) [Yoshimoto 1979]; 60 °C (pH 7, 30 min, 20% loss of activity) [Yoshimoto 1979]; 80 °C (pH 7, 30 min, 50% loss of activity) [Yoshimoto 1979]
Stability in Streptomyces galilaeus: no loss of activity is observed on freezing [Yoshimoto 1979]
Storage in Streptomyces galilaeus: -20°C, in 10% glycerol, 0.05 M Tris-HCl, pH 7.2, stable for at least 2 months [Yoshimoto 1979]
Crystal structure in Streptomyces galilaeus: hanging-drop vapour-diffusion technique, crystals show this type of multidomain twinning [Sultana 2007]
Natural substrates and products in Streptomyces galilaeus MA144-M1 6U-21: aclacinomycin A + O2 -> aclacinomycin Y + H2O2 [Yoshimoto 1979]
Substrates and products in Streptomyces galilaeus MA144-M1 6U-21: aclacinomycin A + O2 -> aclacinomycin Y + H2O2 (the enzyme catalyzes the oxidation of the terminal sugar, L-cinerulose, of the trisaccharide moiety of aclacinomycin A to L-aculose (2,3,6-trideoxyhex-2-enopyranos-4-ulose) with removal of two electrons. NAD+, NADP+, phenazine methosulfate and 2,6-dichlorophenolindophenol can not serve as electron acceptors) [Yoshimoto 1979]

Enzyme: EC 1.3.3.14: aclacinomycin-A oxidase.
Class: Oxidoreductases > Acting on the CH-CH group of donors > With oxygen as acceptor
Synonyms: AknOx
BRENDA pathways: aclacinomycin biosynthesis
KEGG pathways: Biosynthesis of secondary metabolites; Biosynthesis of type II polyketide products
MetaCyc pathways: aclacinomycin biosynthesis
Protein in Streptomyces galilaeus: aknOx (Q0PCD7) [Sultana 2007]; studied in [Yoshimoto 1979]
Names used in Streptomyces galilaeus: AknOx [Sultana 2007]
Protein in Streptomyces galilaeus MA144-M1 6U-21: studied in [Yoshimoto 1979]

References:
[Sultana 2007] Sultana, A.; Alexeev, I.; Kursula, I.; Mäntsälä, P.; Niemi, J.; Schneider, G. Structure determination by multiwavelength anomalous diffraction of aclacinomycin oxidoreductase: indications of multidomain pseudomerohedral twinning (2007), Acta Crystallogr. Sect. D, 63, 149-159.
[Yoshimoto 1979] Yoshimoto, A.; Ogasawara, T.; Kitamura, I.; Oki, T.; Inui, T.; Takeuchi, T.; Umezawa, H. Enzymatic conversion of aclacinomycin A to Y by a specific oxidoreductase in Streptomyces (1979), J. Antibiot., 32, 472-481.